Kinetic measurements of one enzymatic reaction
Homo sapiens: kynurenine---oxoglutarate transaminase (EC 2.6.1.7), AADAT (Q8N5Z0). Source: Substrate specificity and structure of human aminoadipate aminotransferase/kynurenine aminotransferase II (PMID 18620547).
  forward direction; cofactor Pyridoxal phosphate; rate law Michaelis-Menten; recombinant; pH 7.4, 37 °C; concentration(L-Kynurenine) 0.01 M, Km(Indolepyruvate) 0.0014 ± 0.0012 M, concentration(unknown compound) 0.04 mg/ml, concentration(Indolepyruvate) 0.00047 to 0.06 M, kcat 1.485 ± 0.5417 s^-1, kcat/Km(Indolepyruvate) 1077 M^-1 s^-1, concentration(Pyridoxal phosphate) 4e-05 M

Reaction: L-Kynurenine + Indolepyruvate <-> Unknown + 4-(2-Aminophenyl)-2,4-dioxobutanoate (SABIO-RK)
MetaNetX Reaction: MNXR132495